A drug group

[Class]
- Antineoplastic
- DG01918  Tyrosine kinase inhibitor

The drug group described above: Amuvatinib
KEGG drug group DG01916

[Members]
- D09864  Amuvatinib (USAN/INN)
- D09865  Amuvatinib hydrochloride (USAN)
